Pathway figure: Signaling pathways in osteoclasts involving V-ATPases
Paper: V-ATPases and osteoclasts: ambiguous future of V-ATPases inhibitors in osteoporosis. Xiaohong Duan, et al. Theranostics. 2018;8(19):5379-5399. PMC6276090, F4
Possible Homo sapiens genes, matched automatically to the figure's text: CTNNB1, CSF1R, TRAF6, RHEB, LRP6, LRP5
Possible Mus musculus genes, matched automatically to the figure's text: Ctnnb1, Csf1r, Traf6, Src, Rheb, Mtor, Lrp6, Lrp5

Caption: Signaling pathways in osteoclasts involving V-ATPases. (A) WNT/β-catenin signaling pathway. V-ATPases influence WNT signaling through its trafficking and activation pathways. The accessory subunit of V-ATPase AP2 (PRR) activates WNT receptor. (B) Notch signaling. Acidic endosomes enable S3 cleavage through secretase and NICD release in a V-ATPase-dependent manner. (C) mTOR signaling. V-ATPases sense the signals of amino acid sufficiency and transfer it to mTORC1. V-ATPases also control the off/on switch of the V-ATPase-regulator complex.
